Curated chemical-gene interactions, Comparative Toxicogenomics Database
Organism: Equus caballus

The compound results in increased activity of protein:
- CASP3, CASP8, CASP9 (PMID 26772157)

Effects on cell and tissue processes:
- the compound results in increased apoptotic process, in Skin, Cell Line, Tumor (PMID 26772157)
- the compound results in increased phosphatidylserine exposure on apoptotic cell surface, in Skin, Cell Line, Tumor (PMID 26772157)

Compound: Betulinic Acid (MeSH D000094062)
